bisbenzylisoquinoline alkaloid biosynthesis

Organisms with evidence: Berberis stolonifera
Source: MetaCyc

Steps:
1. (R)-N-methylcoclaurine + (S)-N-methylcoclaurine + oxygen + a reduced [NADPH-hemoprotein reductase] => berbamunine + 2 H2O + an oxidized [NADPH-hemoprotein reductase] (EC 1.14.19.66; 1.1.3.34-RXN)
   enzyme: (S)-N-methylcoclaurine,NADPH:oxygen oxidoreductase (C-O phenol-coupling), gene not recorded (protein berbamunine synthase)
   enzyme: (S)-N-methylcoclaurine,NADPH:oxygen oxidoreductase (C-O phenol-coupling) [Berberis stolonifera], encoded by CYP80A1
2. 2 (R)-N-methylcoclaurine + oxygen + a reduced [NADPH-hemoprotein reductase] => guattegaumerine + 2 H2O + an oxidized [NADPH-hemoprotein reductase] (EC 1.14.19.-; RXN-8702)
   enzyme: guattegaumerine synthase, gene not recorded (protein berbamunine synthase)
   enzyme: guattegaumerine synthase [Berberis stolonifera], encoded by CYP80A1

Genes (1): CYP80A1

Identifier: PWY-5472
Synonyms: berbamunine biosynthesis
Pathway class: Isoquinoline and Benzylisoquinoline Alkaloid Biosynthesis
Linked pathways: (S)-N-methylcoclaurine -> (S)-reticuline biosynthesis I
Expected taxonomic range: Magnoliopsida
Expected taxonomic range: Magnoliopsida
